Constitutive Signaling by Aberrant PI3K in Cancer

Organism: Homo sapiens
Source: Reactome R-HSA-2219530

Part of: PI3K/AKT Signaling in Cancer

Signaling by PI3K/AKT is frequently constitutively activated in cancer via gain-of-function mutations in one of the two PI3K subunits - PI3KCA (encoding the catalytic subunit p110alpha) or PIK3R1 (encoding the regulatory subunit p85alpha). Gain-of-function mutations activate PI3K signaling by diverse mechanisms. Mutations affecting the helical domain of PIK3CA and mutations affecting nSH2 and iSH2 domains of PIK3R1 impair inhibitory interactions between these two subunits while preserving their association. Mutations in the catalytic domain of PIK3CA enable the kinase to achieve an active conformation. PI3K complexes with gain-of-function mutations therefore produce PIP3 and activate downstream AKT in the absence of growth factors (Huang et al. 2007, Zhao et al. 2005, Miled et al. 2007, Horn et al. 2008, Sun et al. 2010, Jaiswal et al. 2009, Zhao and Vogt 2010, Urick et al. 2011).
References, PMID: 21478295, 19962665, 18079394, 20009532, 17626883, 18317450, 20713702, 16339315

Steps (the source gives no order):

Step 1. PI3K gain of function mutants phosphorylate PIP2 to PIP3
Constitutively active PI3K complex produces PIP3 in the absence of growth stimuli, resulting in aberrant activation of downstream AKT signaling that positively regulates cell growth and survival. The PIK3CA gene, encoding the catalytic subunit of PI3K (p110alpha), is one of the most frequently mutated oncogenes in cancer. Hotspot mutations are found in the helical domain and kinase domain of PIK3CA, with the most frequent mutations being E545K substitution in the helical domain and H1047R substitution in the kinase domain.
The oncogenic PIK3CA mutants annotated here preserve their ability to bind PIK3R1 (p85alpha) regulatory subunit, but are constitutively active either because the inhibitory interactions with PIK3R1 are relieved, or because the conformation of the catalytic domain is changed. Missense mutations that result in substitution of amino acids at positions 542, 545 or 546 of PI3K disrupt an inhibitory interaction between the helical domain of PIK3CA and the nSH2 domain of PIK3R1. The effect of substitution of glutamic acid residue at position 545 has been studied in detail in PIK3CA E545K mutant, where glutamic acid is replaced with lysine (Miled et al. 2007, Huang et al. 2007, Zhao et al. 2005). The gain-of-function has been experimentally confirmed for PIK3CA E545A mutant (Horn et al. 2008), while PIK3CA E545G, PIK3CA E545Q and PIK3CA E545V mutants are assumed to behave similarly. The structural and functional consequences of glutamic acid to lysine substitution at position 542, in PIK3CA E542K mutant, have been established (Miled et al. 2007, Horn et al. 2008) and are extrapolated to PIK3CA E542Q and PIK3CA E542V mutants. A less frequent substitution of glutamine residue at position 546 follows the same mechanism, as shown for PIK3CA Q546K mutant (Miled et al. 2007) and extrapolated to PIK3CA Q546E, PIK3CA Q546H, PIK3CA Q546L, PIK3CA Q546P and PIK3CA Q546R mutants.
In the kinase domain of PIK3CA, substitution of histidine residue at position 1047 or methionine residue at position 1043, detected in PIK3CA H1047R, PIK3CA H1047L, PIK3CA H1047Y, PIK3CA M1043I, PIK3CA M1043T and PIK3CA M1043V mutants, is predicted to change the conformation of the activation loop (Huang et al. 2007) and was shown to confer constitutive activity, in the absence of growth factors, to PIK3CA H1047R, PIK3CA H1047L and PIK3CA M1043I mutants (Zhao et al. 2005, Horn et al. 2008). The catalytic activity of PIK3CA H1047R, PIK3CA H1047L and PIK3CA M1043I mutants may be further increased by binding of PIK3R1 regulatory subunit to phosphopeptides generated by activated receptor tyrosine kinases (Hon et al. 2011). PIK3CA H1047Y, PIK3CA M1043T and PIK3CA M1043V mutants are expected to behave similarly.
The arginine residue at position 38 of PIK3CA (R38) is located at a contact site between the ABD and kinase domains of PIK3CA. Substitution of this arginine residue with histidine in PIK3CA R38H mutant is likely to disrupt the interaction between the ABD domain and the kinase domain, causing a conformational change of the kinase domain that leads to increased enzymatic activity (Huang et al. 2007). PIK3CA R38H mutant shows reduced PIK3R1 binding and modestly increased catalytic activity (measured indirectly, via AKT1 phosphorylation) under serum starved conditions (Zhao et al. 2005). PIK3CA R38C, PIK3CA R38G and PIK3CA R38S mutants are expected to behave similarly.
Mutations in other conserved domains of PIK3CA, such as membrane-binding C2 domain (Mandelker et al. 2009), have not been annotated as their mechanism of action needs to be further elucidated.
Although less common than mutations in PIK3CA, mutations in PIK3R1, encoding the regulatory subunit of PI3K (p85alpha) have been recently described. Mutations mapping to iSH2 and nSH2 domains, the two domains of PIK3R1 involved in the inhibition of PIK3CA, which were shown to result in constitutive activity of PIK3R1 complex, are annotated here. An experimentally studied nSH2 domain mutant is PIK3R1 G376R (Sun et al. 2010). PIK3R1 iSH2 domain mutants, affected by amino acid substitutions and small inframe deletions, PIK3R1 D560Y (Jaiswal et al. 2009), PIK3R1 N564D (Jaiswal et al. 2009), PIK3R1 N564K (Sun et al. 2010), PIK3R1 H450_E451del (Urick et al. 2011), PIK3R1 K459del (Urick et al. 2011), PIK3R1 R574_T576del (Urick et al. 2011) and PIK3R1 Y463_L466del (Urick et al. 2011), were all shown to bind PIK3CA and confer constitutive activity to PI3K complex. PIK3R1 D560H, PIK3R1 R574I and PIK3R1 R574T mutants are expected to behave similarly to functionally characterized D560 and R574 substitution mutants.
Co-occurrence of PIK3CA and PIK3R1 mutations has been documented in some tumors, but since it is rare and the exact clinical combinations of PIK3CA and PIK3R1 mutants have not been studied, complexes of PIK3CA mutants with PIK3R1 mutants are not shown (Urick et al. 2011).
Although rare, perturbations in genes encoding other isoforms of PI3K subunits have also been reported in cancers. Mutations in PIK3R2, encoding PI3K regulatory subunit isoform p85beta, are found infrequently in endometrial cancers, but have not been functionally studied (Cheung et al. 2011). They are not shown in this context. PIK3CB, encoding PI3K catalytic subunit isoform p110beta, can be overexpressed in cancer, mainly due to genomic gain. Several studies have shown that PTEN deficient cancer cell lines depend on PIK3CB (p110beta) for AKT activation and sustained growth (Wee et al. 2008, Jiang et al. 2010, Chen et al. 2011). PIK3CB activation synergizes with PTEN loss in mouse prostate cancer model (Jia et al. 2008). Mutations in PIK3CB are very rare, have not been functionally studied, and are therefore not shown. Structural studies indicate that, in comparison with PIK3CA (p110alpha), PIK3CB (p110beta) and PIK3CD (p110delta) form additional inhibitory contacts with the regulatory subunit p85alpha, and are therefore probably less prone to mutational activation (Burke et al. 2011).
For more information, please refer to recent reviews by Liu et al. 2009 and Vogt et al. 2009.
Inputs: PIP2 [plasma membrane] + ATP [cytosol]
Outputs: PIP3 [plasma membrane] + ADP [cytosol]
Enzyme or catalyst: PI3K mutants [plasma membrane], 1-phosphatidylinositol-4,5-bisphosphate 3-kinase activity (EC 2.7.1.153)
Where:
  PIP2 = 1-phosphatidyl-1D-myo-inositol 4,5-bisphosphate(5-)
  PIP3 = 1-phosphatidyl-1D-myo-inositol 3,4,5-trisphosphate(7-)
  PI3K mutants = any of PIK3R1:PIK3CA mutants, PIK3R1 mutants:PIK3CA
  PIK3R1:PIK3CA mutants = complex of PIK3CA mutants, PIK3R1
  PIK3CA mutants = any of PIK3CA helical domain mutants, PIK3CA ABD domain mutants, PIK3CA kinase domain mutants
  PIK3CA helical domain mutants = any of PIK3CA E542K, PIK3CA E545K, PIK3CA E545A, PIK3CA Q546K, PIK3CA E542Q, PIK3CA E542V, PIK3CA E545G, PIK3CA E545Q, PIK3CA E545V, PIK3CA Q546E, PIK3CA Q546H, PIK3CA Q546L, PIK3CA Q546P, PIK3CA Q546R
  PIK3CA ABD domain mutants = any of PIK3CA R38H, PIK3CA R38C, PIK3CA R38G, PIK3CA R38S
  PIK3CA kinase domain mutants = any of PIK3CA H1047L, PIK3CA H1047R, PIK3CA M1043I, PIK3CA H1047Y, PIK3CA M1043T, PIK3CA M1043V
  PIK3R1 mutants:PIK3CA = complex of PIK3R1 mutants, PIK3CA
  PIK3R1 mutants = any of PIK3R1 iSH2 domain mutants, PIK3R1 nSH2 domain mutants
  PIK3R1 iSH2 domain mutants = any of PIK3R1 D560Y, PIK3R1 H450_E451del, PIK3R1 K459del, PIK3R1 N564D, PIK3R1 N564K, PIK3R1 R574_T576del, PIK3R1 Y463_L466del, PIK3R1 D560H, PIK3R1 R574I, PIK3R1 R574T
  PIK3R1 H450_E451del: with Deletion of residues 450 to 451
  PIK3R1 K459del: with Deletion of residues 459 to 459
  PIK3R1 R574_T576del: with Deletion of residues 574 to 576
  PIK3R1 Y463_L466del: with Deletion of residues 463 to 466
  PIK3R1 nSH2 domain mutants = any of PIK3R1 G376R, PIK3R1 K379E
References, PMID: 19185485, 21984976, 19805105, 18594509, 17626883, 18317450, 21827948, 20713702, 18755892, 22120714, 21478295, 19962665, 18079394, 21188471, 20231295, 16339315, 19644473

Step 2. PI3K inhibitors block PI3K catalytic activity
A variety of inhibitors capable of blocking the phosphoinositide kinase activity of PI3K have been developed. These inhibitors display differential selectivity and inhibit kinase activity of their substrates by distinct mechanisms. For example, the first-generation PI3K inhibitor wortmannin (Wymann et al. 1996) covalently and irreversibly binds all classes of PI3K enzymes, as well as other kinases including mTOR, at a residue critical for catalytic activity. Although wortmannin is precluded from in vivo and clinical use due to its toxicity, it has proven to be a useful tool for in vitro laboratory studies. Newer inhibitors, such as BEZ235, are currently being investigated in Phase I clinical trials. BEZ235 is a dual pan-class I PI3K/mTOR inhibitor that blocks kinase activity by binding competitively to the ATP-binding pocket of these enzymes (Serra et al. 2008, Maira et al. 2008). BGT226 (Chang et al. 2011) and XL765 (Prasad et al. 2011) also inhibits both PI3K class I enzymes and mTOR. Other inhibitors in clinical trials, such as BKM120 (Maira et al. 2012), GDC0941 (Folkes et al. 2008, Junttila et al. 2009) and XL147 (Chakrabarty et al. 2012), are specific for class I PI3Ks and exhibit no activity against mTOR. Current research aims to identify isoform-specific PI3K inhibitors. Small molecule inhibitors that selectively inhibit PIK3CA (p110alpha), e.g. PIK-75 and A66, were used to study the role of p110alpha in signaling and growth of tumor cells (Knight et al. 2006, Sun et al. 2010, Jamieson et al. 2011, Utermark et al. 2012). The PIK3CB (p110beta) specific inhibitor TGX221 has been used in in vitro models of vascular injury (Jackson et al. 2005), and the TGX221 derivative KIN-193 has been shown to block AKT activity and tumor growth in mice with p110beta activation or PTEN loss (Ni et al. 2012). CAL-101 is a PIK3CD (p110delta) specific inhibitor that is being clinically investigated as a therapeutic for lymphoid malignancies (Herman et al. 2010). It is hoped that, in the future, more specific inhibitors, such as those targeting selective PI3K isoforms, will provide optimum treatment while minimizing unwanted side effects. For a recent review, please refer to Liu et al. 2009.
Inputs: PI3K/mutant PI3K inhibitors [cytosol] + PI3K mutants,Activator:PI3K [plasma membrane]
Outputs: PI3K Inhibitors:PI3K [cytosol]
Where:
  PI3K/mutant PI3K inhibitors = any of BEZ235, BGT226, BKM120, XL765, XL147, GDC0941, PX-866, LY294002, wortmannin, GSK1059615
  BEZ235 = dactolisib [Guide to Pharmacology:7950]
  BGT226 = BGT-226 [Guide to Pharmacology:7951]
  BKM120 = buparlisib [Guide to Pharmacology:7878]
  XL765 = voxtalisib [Guide to Pharmacology:7964]
  XL147 = pilaralisib [Guide to Pharmacology:7963]
  GDC0941 = pictilisib [Guide to Pharmacology:5682]
  PX-866 = sonolisib [Guide to Pharmacology:7941]
  LY294002 = LY 294002 [Guide to Pharmacology:6004]
  wortmannin = wortmannin [Guide to Pharmacology:6060]
  GSK1059615 = GSK1059615 [Guide to Pharmacology:9826]
  PI3K mutants,Activator:PI3K = any of Activator:PI3K, PI3K mutants
  Activator:PI3K = any of PI3K:p-KIT:sSCF dimer:p-KIT, CD28:PI3K, PDGF:Phospho-PDGF receptor dimer:PI3K, PI3K bound to TRAT, Phospho-IRS1/2:PI3K(p85:p110), PI3K:GRB2:GAB1:P-ERBB2:P-EGFR, NRG1/2:p-ERBB3:p-ERBB2:PI3K, NRGs/EGFLs:p-ERBB4cyt1:p-ERBB2:PI3K, PI3K:p-ERBB4cyt1, EGF-like ligands:p-6Y-EGFR:GRB2:p-5Y-GAB1:PI3K, CD19 Signalosome, BCAP Signalosome, ICOS:PI3K, Activated FGFR1:p-FRS2:GRB2:GAB1:PI3K, Activated FGFR2:p-FRS2:GRB2:GAB1:PI3K, Activated FGFR3:p-FRS2:GRB2:GAB1:PI3K, Activated FGFR4:p-FRS2:GRB2:GAB1:PI3K, Activated FGFR1:p-FRS2:p-PTPN11:GRB2:GAB1:PI3K, Activated FGFR2:p-FRS2:p-PTPN11:GRB2:GAB1:PI3K, Activated FGFR3:p-FRS2:p-PTPN11:GRB2:GAB1:PI3K, HGF:p-4Y-MET:p-5Y-GAB1, HGF:p-4Y-MET:GRB2-1:p-5Y-GAB1:PI3K, ESRs:STRN:ESTG:MyrG-pY419 SRC:PI3K alpha, RAC1:GTP,RAC2:GTP,RHOG:GTP:PI3K alpha, Active FLT3:GRB2:p-Y GAB2:PI3K, BDNF,NTF4:p-5Y-NTRK2:GRB2:GAB1:PIK3CA:PIK3R1, NTF3:p-5Y-NTRK3 homodimer:PI3K
  PI3K:p-KIT:sSCF dimer:p-KIT = complex of p-KIT complex, PI3K alpha
  p-KIT complex = complex of 2 p-7Y-KIT, sSCF dimer
  p-7Y-KIT: with O4'-phospho-L-tyrosine at 568, O4'-phospho-L-tyrosine at 570, O4'-phospho-L-tyrosine at 703, O4'-phospho-L-tyrosine at 721, O4'-phospho-L-tyrosine at 730, O4'-phospho-L-tyrosine at 823, O4'-phospho-L-tyrosine at 936
  sSCF dimer = complex of 2 sSCF (KITLG)
  PI3K alpha = complex of PIK3CA, PI3K-regulatory subunits
  PI3K-regulatory subunits = any of PIK3R1, PIK3R2, PIK3R3
  CD28:PI3K = complex of phospho CD28:B7-1/B7-2, Class 1A PI3Ks
  phospho CD28:B7-1/B7-2 = complex of Phospho CD28 homodimer, B7-1 homodimer/ B7-2, 2 FYN,LCK
  Phospho CD28 homodimer = complex of 2 p-Y191-CD28
  p-Y191-CD28: with O4'-phospho-L-tyrosine at 191
  B7-1 homodimer/ B7-2 = any of CD80 dimer, CD86
  CD80 dimer = complex of 2 CD80
  FYN,LCK = any of Fyn, LCK
  Class 1A PI3Ks = any of PI3K gamma, PI3K delta, PI3K alpha, PI3K beta
  PI3K gamma = complex of PIK3CG, PI3-kinase gamma, regulatory subunit
  PI3-kinase gamma, regulatory subunit = any of PIK3R5, PIK3R6
  PI3K delta = complex of PI3K-regulatory subunits, PIK3CD
  PI3K beta = complex of PI3K-regulatory subunits, PIK3CB
  PDGF:Phospho-PDGF receptor dimer:PI3K = complex of PI3K, PDGF:Phospho-PDGF receptor dimer
  PI3K = complex of PI3K-catalytic subunit, PI3K-regulatory subunit
  PI3K-catalytic subunit = any of PIK3CA, PIK3CB
  PI3K-regulatory subunit = any of PIK3R1, PIK3R2
  PDGF:Phospho-PDGF receptor dimer = complex of Phospho- PDGF receptor dimer, Active PDGF dimers (AA, AB, BB)
  Phospho- PDGF receptor dimer = any of Phospho-alpha receptor homodimer, Phospho-alpha-Phospho-beta receptor heterodimer, Phospho-beta receptor homodimer
  Phospho-alpha receptor homodimer = complex of 2 p-11Y-PDGFRA
  p-11Y-PDGFRA: with O4'-phospho-L-tyrosine at 1018, O4'-phospho-L-tyrosine at 572, O4'-phospho-L-tyrosine at 574, O4'-phospho-L-tyrosine at 720, O4'-phospho-L-tyrosine at 731, O4'-phospho-L-tyrosine at 742, O4'-phospho-L-tyrosine at 754, O4'-phospho-L-tyrosine at 762, O4'-phospho-L-tyrosine at 768, O4'-phospho-L-tyrosine at 988, O4'-phospho-L-tyrosine at 849
  Phospho-alpha-Phospho-beta receptor heterodimer = complex of p-11Y-PDGFRA, p-12Y-PDGFRB
  p-12Y-PDGFRB: with O4'-phospho-L-tyrosine at 1009, O4'-phospho-L-tyrosine at 1021, O4'-phospho-L-tyrosine at 579, O4'-phospho-L-tyrosine at 581, O4'-phospho-L-tyrosine at 716, O4'-phospho-L-tyrosine at 740, O4'-phospho-L-tyrosine at 751, O4'-phospho-L-tyrosine at 763, O4'-phospho-L-tyrosine at 771, O4'-phospho-L-tyrosine at 775, O4'-phospho-L-tyrosine at 778, O4'-phospho-L-tyrosine at 857
  Phospho-beta receptor homodimer = complex of 2 p-12Y-PDGFRB
  Active PDGF dimers (AA, AB, BB) = any of active PDGF-AA dimer, active PDGF-BB dimer, PDGF A/B heterodimer
  active PDGF-AA dimer = complex of 2 Active platelet-derived growth factor A chain isoforms
  Active platelet-derived growth factor A chain isoforms = any of PDGFA-1, PDGFA-2
  active PDGF-BB dimer = complex of 2 Processed PDGF-B
  Processed PDGF-B = any of PDGFB (82-190), PDGFB(82-241)
  PDGF A/B heterodimer = complex of PDGFA-2, PDGFB (82-190)
  PI3K bound to TRAT = complex of PI3K, p-Y63,Y79,Y110-TRAT1
  p-Y63,Y79,Y110-TRAT1: with O4'-phospho-L-tyrosine at 63, O4'-phospho-L-tyrosine at 79, O4'-phospho-L-tyrosine at 110
  Phospho-IRS1/2:PI3K(p85:p110) = complex of PI3K, Phospho-IRS1/2 (by TRKA)
  Phospho-IRS1/2 (by TRKA) = any of p-Y-IRS1, p-IRS2
  p-Y-IRS1: with O4'-phospho-L-tyrosine
  p-IRS2: with O4'-phospho-L-tyrosine
  PI3K:GRB2:GAB1:P-ERBB2:P-EGFR = complex of PI3Kp85:GRB2:GAB1:P-ERBB2:P-EGFR, PIK3CA
  PI3Kp85:GRB2:GAB1:P-ERBB2:P-EGFR = complex of EGF:p-EGFR:p-ERBB2:GRB2:GAB1, PIK3R1
  EGF:p-EGFR:p-ERBB2:GRB2:GAB1 = complex of GRB2:GAB1, Phosphorylated ERBB2:EGFR heterodimers
  GRB2:GAB1 = complex of GAB1, GRB2-1
  Phosphorylated ERBB2:EGFR heterodimers = any of EGF:p-6Y-EGFR:p-6Y,Y1112-ERBB2, EGF:p-6Y-EGFR:p-7Y,Y1112-ERBB2
  EGF:p-6Y-EGFR:p-6Y,Y1112-ERBB2 = complex of EGF:p-6Y-EGFR, p-6Y,Y1112-ERBB2
  EGF:p-6Y-EGFR = complex of p-6Y-EGFR, EGF
  p-6Y-EGFR: with O4'-phospho-L-tyrosine at 1016, O4'-phospho-L-tyrosine at 1069, O4'-phospho-L-tyrosine at 1092, O4'-phospho-L-tyrosine at 1110, O4'-phospho-L-tyrosine at 1172, O4'-phospho-L-tyrosine at 1197
  p-6Y,Y1112-ERBB2: with O4'-phospho-L-tyrosine at 1023, O4'-phospho-L-tyrosine at 1112, O4'-phospho-L-tyrosine at 1139, O4'-phospho-L-tyrosine at 1196, O4'-phospho-L-tyrosine at 1221, O4'-phospho-L-tyrosine at 1222, O4'-phospho-L-tyrosine at 1248
  EGF:p-6Y-EGFR:p-7Y,Y1112-ERBB2 = complex of EGF:p-6Y-EGFR, p-7Y,Y1112-ERBB2
  p-7Y,Y1112-ERBB2: with O4'-phospho-L-tyrosine at 1023, O4'-phospho-L-tyrosine at 1112, O4'-phospho-L-tyrosine at 1139, O4'-phospho-L-tyrosine at 1196, O4'-phospho-L-tyrosine at 1221, O4'-phospho-L-tyrosine at 1222, O4'-phospho-L-tyrosine at 1248, O4'-phospho-L-tyrosine at 877
  NRG1/2:p-ERBB3:p-ERBB2:PI3K = complex of NRG1/2:p-ERBB3:p-ERBB2:PIK3R1, PIK3CA
  NRG1/2:p-ERBB3:p-ERBB2:PIK3R1 = complex of Phosphorylated ERBB2:ERBB3 heterodimers, PIK3R1
  Phosphorylated ERBB2:ERBB3 heterodimers = any of NRG1/2:p-10Y-ERBB3:p-Y-ERBB2, NRG1/2:p-10Y-ERBB3:p-Y,877-ERBB2
  NRG1/2:p-10Y-ERBB3:p-Y-ERBB2 = complex of p-Y-ERBB2, NRG1/2:p-10Y-ERBB3
  p-Y-ERBB2: with O4'-phospho-L-tyrosine
  NRG1/2:p-10Y-ERBB3 = complex of NRG1/2, p-ERBB3
  NRG1/2 = any of NRG2, NRG1
  NRG1 = any of NRG1, NRG1-10
  p-ERBB3: with O4'-phospho-L-tyrosine at 1328, O4'-phospho-L-tyrosine at 1054, O4'-phospho-L-tyrosine at 1197, O4'-phospho-L-tyrosine at 1199, O4'-phospho-L-tyrosine at 1222, O4'-phospho-L-tyrosine at 1224, O4'-phospho-L-tyrosine at 1260, O4'-phospho-L-tyrosine at 1262, O4'-phospho-L-tyrosine at 1276, O4'-phospho-L-tyrosine at 1289
  NRG1/2:p-10Y-ERBB3:p-Y,877-ERBB2 = complex of NRG1/2:p-10Y-ERBB3, p-Y,Y877-ERBB2
  p-Y,Y877-ERBB2: with O4'-phospho-L-tyrosine, O4'-phospho-L-tyrosine at 877
  NRGs/EGFLs:p-ERBB4cyt1:p-ERBB2:PI3K = complex of Phosphorylated ERBB2:ERBB4cyt1 heterodimers, PIK3CA:PIK3R1
  Phosphorylated ERBB2:ERBB4cyt1 heterodimers = any of NRGs/EGFLs:p-ERBB4cyt1:p-6Y-ERBB2, NRGs/EGFLs:p-ERBB4cyt1:p-7Y-ERBB2
  NRGs/EGFLs:p-ERBB4cyt1:p-6Y-ERBB2 = complex of NRGs/EGF-like ligands:p-ERBB4cyt1, p-6Y-ERBB2
  NRGs/EGF-like ligands:p-ERBB4cyt1 = complex of p-ERBB4cyt1, NRGs/EGF-like ligands
  p-ERBB4cyt1 = any of p-ERBB4 JM-A CYT-1, p-ERBB4 JM-B CYT-1
  p-ERBB4 JM-A CYT-1: with O4'-phospho-L-tyrosine at 1056, O4'-phospho-L-tyrosine at 1188, O4'-phospho-L-tyrosine at 1242
  p-ERBB4 JM-B CYT-1: with O4'-phospho-L-tyrosine at 1046, O4'-phospho-L-tyrosine at 1178, O4'-phospho-L-tyrosine at 1232
  NRGs/EGF-like ligands = any of EGF-like growth factors, NRG1/2/3/4
  EGF-like growth factors = any of BTC(32-111), EREG(63-108), HBEGF(63-148)
  NRG1/2/3/4 = any of NRG1, NRG4, NRG2, NRG3
  p-6Y-ERBB2: with O4'-phospho-L-tyrosine at 1023, O4'-phospho-L-tyrosine at 1139, O4'-phospho-L-tyrosine at 1196, O4'-phospho-L-tyrosine at 1221, O4'-phospho-L-tyrosine at 1222, O4'-phospho-L-tyrosine at 1248
  NRGs/EGFLs:p-ERBB4cyt1:p-7Y-ERBB2 = complex of NRGs/EGF-like ligands:p-ERBB4cyt1, p-7Y-ERBB2
  p-7Y-ERBB2: with O4'-phospho-L-tyrosine at 1023, O4'-phospho-L-tyrosine at 1139, O4'-phospho-L-tyrosine at 1196, O4'-phospho-L-tyrosine at 1221, O4'-phospho-L-tyrosine at 1222, O4'-phospho-L-tyrosine at 1248, O4'-phospho-L-tyrosine at 877
  PIK3CA:PIK3R1 = complex of PIK3CA, PIK3R1
  PI3K:p-ERBB4cyt1 = complex of p-ERBB4cyt1 homodimers, PIK3CA:PIK3R1
  p-ERBB4cyt1 homodimers = any of p-ERBB4jmAcyt1, p-ERBB4jmBcyt1
  p-ERBB4jmAcyt1 = complex of 2 NRGs/EGF-like ligands:P-ERBB4jmAcyt1
  NRGs/EGF-like ligands:P-ERBB4jmAcyt1 = complex of NRGs/EGF-like ligands, p-ERBB4 JM-A CYT-1
  p-ERBB4jmBcyt1 = complex of 2 NRGs/EGF-like ligands:P-ERBB4jmBcyt1
  NRGs/EGF-like ligands:P-ERBB4jmBcyt1 = complex of NRGs/EGF-like ligands, p-ERBB4 JM-B CYT-1
  EGF-like ligands:p-6Y-EGFR:GRB2:p-5Y-GAB1:PI3K = complex of GRB2:Phospho GAB1-EGF-Phospho-EGFR dimer, PIK3CA:PIK3R1
  GRB2:Phospho GAB1-EGF-Phospho-EGFR dimer = complex of GRB2:p-5Y-GAB1,GRB2:p-5Y-GAB1:PIP3, EGF-like ligands:p-6Y EGFR dimer
  GRB2:p-5Y-GAB1,GRB2:p-5Y-GAB1:PIP3 = any of GRB2:Phospho-GAB1, GRB2:p-5Y-GAB1:PIP3
  GRB2:Phospho-GAB1 = complex of GRB2-1, p-5Y-GAB1
  p-5Y-GAB1: with O4'-phospho-L-tyrosine at 627, O4'-phospho-L-tyrosine at 659, O4'-phospho-L-tyrosine at 447, O4'-phospho-L-tyrosine at 472, O4'-phospho-L-tyrosine at 589
  GRB2:p-5Y-GAB1:PIP3 = complex of PIP3, GRB2:Phospho-GAB1
  EGF-like ligands:p-6Y EGFR dimer = complex of 2 EGF-like ligands, 2 p-6Y-EGFR
  EGF-like ligands = any of EGF, TGFA(40-89), AREG(101-187), EPGN(23-154), BTC(32-111), EREG(63-108), HBEGF(63-148)
  CD19 Signalosome = complex of VAV1, GRB2-1, PI3K p85:p110, p-6Y-CD19
  PI3K p85:p110 = complex of PIK3CD, PIK3R1
  p-6Y-CD19: with O4'-phospho-L-tyrosine at 348, O4'-phospho-L-tyrosine at 378, O4'-phospho-L-tyrosine at 409, O4'-phospho-L-tyrosine at 439, O4'-phospho-L-tyrosine at 500, O4'-phospho-L-tyrosine at 531
  BCAP Signalosome = complex of p-4Y-PIK3AP1, PI3K p85:p110
  p-4Y-PIK3AP1: with O4'-phospho-L-tyrosine at 263, O4'-phospho-L-tyrosine at 419, O4'-phospho-L-tyrosine at 444, O4'-phospho-L-tyrosine at 459
  ICOS:PI3K = complex of p-Y180-ICOS, Class 1A PI3Ks
  p-Y180-ICOS: with O4'-phospho-L-tyrosine at 180
  Activated FGFR1:p-FRS2:GRB2:GAB1:PI3K = complex of Activated FGFR1:p-FRS2:GRB2:GAB1:PIK3R1, PIK3CA
  Activated FGFR1:p-FRS2:GRB2:GAB1:PIK3R1 = complex of GRB2:GAB1:PIK3R1, Activated FGFR1:p-FRS2
  GRB2:GAB1:PIK3R1 = complex of GRB2:GAB1, PIK3R1
  Activated FGFR1:p-FRS2 = complex of Activated FGFR1, p-6Y-FRS2(1-508)
  Activated FGFR1 = any of Activated FGFR1b homodimer, Activated FGFR1c homodimer, Activated FGFR1c bound to FGF23:Klotho
  Activated FGFR1b homodimer = complex of HS, p-8Y-FGFR1b dimer, 2 FGFR1b-binding FGFs
  HS = heparan sulfate
  p-8Y-FGFR1b dimer = complex of 2 p-8Y-FGFR1b
  p-8Y-FGFR1b: with O4'-phospho-L-tyrosine at 463, O4'-phospho-L-tyrosine at 583, O4'-phospho-L-tyrosine at 585, O4'-phospho-L-tyrosine at 653, O4'-phospho-L-tyrosine at 654, O4'-phospho-L-tyrosine at 730, O4'-phospho-L-tyrosine at 766, O4'-phospho-L-tyrosine at 776
  FGFR1b-binding FGFs = any of FGF1, FGF2(143-288), FGF3, FGF10, FGF22
  Activated FGFR1c homodimer = complex of 2 FGFR1c-binding FGFs, HS, 2 p-8Y-FGFR1c
  FGFR1c-binding FGFs = any of FGF1, FGF2(143-288), FGF4, FGF5-1, FGF6, FGF8-1, FGF9, FGF17-1, FGF20, GalNAc-T178-FGF23(25-251)
  GalNAc-T178-FGF23(25-251): with O-(N-acetylamino)galactosyl-L-threonine at 178
  p-8Y-FGFR1c: with O4'-phospho-L-tyrosine at 463, O4'-phospho-L-tyrosine at 583, O4'-phospho-L-tyrosine at 585, O4'-phospho-L-tyrosine at 653, O4'-phospho-L-tyrosine at 654, O4'-phospho-L-tyrosine at 730, O4'-phospho-L-tyrosine at 766, O4'-phospho-L-tyrosine at 776
  Activated FGFR1c bound to FGF23:Klotho = complex of 2 Klotho bound to FGF23, HS, 2 p-8Y-FGFR1c
  Klotho bound to FGF23 = complex of FGF23(25-251), Klotho homodimer
  Klotho homodimer = complex of 2 Klotho
  Klotho = any of Membrane-bound Klotho homodimer, Secreted Klotho homodimer
  Membrane-bound Klotho homodimer = complex of 2 KL-1
  Secreted Klotho homodimer = complex of 2 KL-2
  p-6Y-FRS2(1-508): with O4'-phospho-L-tyrosine at 436, O4'-phospho-L-tyrosine at 196, O4'-phospho-L-tyrosine at 306, O4'-phospho-L-tyrosine at 349, O4'-phospho-L-tyrosine at 392, O4'-phospho-L-tyrosine at 471
  Activated FGFR2:p-FRS2:GRB2:GAB1:PI3K = complex of PIK3CA, Activated FGFR2:p-FRS2:GRB2:GAB1:PIK3R1
  Activated FGFR2:p-FRS2:GRB2:GAB1:PIK3R1 = complex of Activated FGFR2:p-FRS2, GRB2:GAB1:PIK3R1
  Activated FGFR2:p-FRS2 = complex of p-6Y-FRS2(1-508), Activated FGFR2
  Activated FGFR2 = any of Activated FGFR2b homodimer bound to FGF, Activated FGFR2c homodimer bound to FGF
  Activated FGFR2b homodimer bound to FGF = any of Activated FGFR2b long homodimer, Activated FGFR2b short homodimer bound to FGF
  Activated FGFR2b long homodimer = complex of 2 p-8Y-FGFR2-3, 2 FGFR2b-binding FGFs, HS
  p-8Y-FGFR2-3: with O4'-phospho-L-tyrosine at 467, O4'-phospho-L-tyrosine at 587, O4'-phospho-L-tyrosine at 589, O4'-phospho-L-tyrosine at 657, O4'-phospho-L-tyrosine at 658, O4'-phospho-L-tyrosine at 734, O4'-phospho-L-tyrosine at 770, O4'-phospho-L-tyrosine at 780
  FGFR2b-binding FGFs = any of FGF1, FGF3, FGF7, FGF10, FGF22
  Activated FGFR2b short homodimer bound to FGF = complex of 2 FGFR2b-binding FGFs, 2 p-8Y-FGFR2-18, HS
  p-8Y-FGFR2-18: with O4'-phospho-L-tyrosine at 465, O4'-phospho-L-tyrosine at 585, O4'-phospho-L-tyrosine at 587, O4'-phospho-L-tyrosine at 655, O4'-phospho-L-tyrosine at 656, O4'-phospho-L-tyrosine at 732, O4'-phospho-L-tyrosine at 768, O4'-phospho-L-tyrosine at 777
  Activated FGFR2c homodimer bound to FGF = any of Activated FGFR2c long homodimer, Activated FGFR2c short homodimer bound to FGF
  Activated FGFR2c long homodimer = complex of 2 p-8Y-FGFR2c long, HS, 2 FGFR2c-binding FGFs
  p-8Y-FGFR2c long: with O4'-phospho-L-tyrosine at 466, O4'-phospho-L-tyrosine at 586, O4'-phospho-L-tyrosine at 588, O4'-phospho-L-tyrosine at 656, O4'-phospho-L-tyrosine at 657, O4'-phospho-L-tyrosine at 733, O4'-phospho-L-tyrosine at 769, O4'-phospho-L-tyrosine at 779
  FGFR2c-binding FGFs = any of FGF1, FGF2(143-288), FGF4, FGF5-1, FGF6, FGF8-1, FGF9, FGF16, FGF17-1, FGF18, FGF20, GalNAc-T178-FGF23(25-251)
  Activated FGFR2c short homodimer bound to FGF = complex of 2 p-8Y-FGFR2-5, HS, 2 FGFR2c-binding FGFs
  p-8Y-FGFR2-5: with O4'-phospho-L-tyrosine at 464, O4'-phospho-L-tyrosine at 584, O4'-phospho-L-tyrosine at 586, O4'-phospho-L-tyrosine at 654, O4'-phospho-L-tyrosine at 655, O4'-phospho-L-tyrosine at 731, O4'-phospho-L-tyrosine at 767, O4'-phospho-L-tyrosine at 777
  Activated FGFR3:p-FRS2:GRB2:GAB1:PI3K = complex of Activated FGFR3:p-FRS2:GRB2:GAB1:PIK3R1, PIK3CA
  Activated FGFR3:p-FRS2:GRB2:GAB1:PIK3R1 = complex of Activated FGFR3:p-FRS2, GRB2:GAB1:PIK3R1
  Activated FGFR3:p-FRS2 = complex of Activated FGFR3, p-6Y-FRS2(1-508)
  Activated FGFR3 = any of Activated FGFR3b homodimer, Activated FGFR3c homodimer
  Activated FGFR3b homodimer = complex of 2 FGFR3b-binding FGFs, HS, 2 p-6Y-FGFR3b
  FGFR3b-binding FGFs = any of FGF1, FGF8-1, FGF9, FGF17-1, FGF18, FGF20
  p-6Y-FGFR3b: with O4'-phospho-L-tyrosine at 579, O4'-phospho-L-tyrosine at 649, O4'-phospho-L-tyrosine at 650, O4'-phospho-L-tyrosine at 726, O4'-phospho-L-tyrosine at 762, O4'-phospho-L-tyrosine at 772
  Activated FGFR3c homodimer = complex of 2 FGFR3c-binding FGFs, HS, 2 p-6Y-FGFR3c
  FGFR3c-binding FGFs = any of FGF1, FGF2(143-288), FGF4, FGF5-1, FGF8-1, FGF9, FGF16, FGF17-1, FGF18, FGF20, GalNAc-T178-FGF23(25-251)
  p-6Y-FGFR3c: with O4'-phospho-L-tyrosine at 577, O4'-phospho-L-tyrosine at 647, O4'-phospho-L-tyrosine at 648, O4'-phospho-L-tyrosine at 724, O4'-phospho-L-tyrosine at 760, O4'-phospho-L-tyrosine at 770
  Activated FGFR4:p-FRS2:GRB2:GAB1:PI3K = complex of Activated FGFR4:p-FRS2:GRB2:GAB1:PIK3R1, PIK3CA
  Activated FGFR4:p-FRS2:GRB2:GAB1:PIK3R1 = complex of GRB2:GAB1:PIK3R1, Activated FGFR4:p-FRS2
  Activated FGFR4:p-FRS2 = complex of p-6Y-FRS2(1-508), Activated FGFR4
  Activated FGFR4 = any of Activated FGFR4 homodimer, Activated FGFR4 bound to FGF19:BetaKlotho
  Activated FGFR4 homodimer = complex of 2 FGFR4-binding FGFs, 2 p-5Y-FGFR4, HS
  FGFR4-binding FGFs = any of FGF1, FGF2(143-288), FGF4, FGF6, FGF8-1, FGF9, FGF16, FGF17-1, FGF18, FGF19, FGF20, GalNAc-T178-FGF23(25-251)
  p-5Y-FGFR4: with O4'-phospho-L-tyrosine at 643, O4'-phospho-L-tyrosine at 642, O4'-phospho-L-tyrosine at 719, O4'-phospho-L-tyrosine at 754, O4'-phospho-L-tyrosine at 764
  Activated FGFR4 bound to FGF19:BetaKlotho = complex of 2 KLB, 2 FGF19, 2 p-5Y-FGFR4
  Activated FGFR1:p-FRS2:p-PTPN11:GRB2:GAB1:PI3K = complex of Activated FGFR:p-FRS2:p-PTPN11:GRB2:GAB1:PIK3R1, PIK3CA
  Activated FGFR:p-FRS2:p-PTPN11:GRB2:GAB1:PIK3R1 = complex of GRB2:GAB1:PIK3R1, Activated FGFR1:p-FRS2:p-PTPN11
  Activated FGFR1:p-FRS2:p-PTPN11 = complex of Activated FGFR1:p-FRS2, p-Y542,Y580-PTPN11
  p-Y542,Y580-PTPN11: with O4'-phospho-L-tyrosine at 542, O4'-phospho-L-tyrosine at 580
  Activated FGFR2:p-FRS2:p-PTPN11:GRB2:GAB1:PI3K = complex of Activated FGFR2:p-FRS2:p-PTPN11:GRB2:GAB1:PIK3R1, PIK3CA
  Activated FGFR2:p-FRS2:p-PTPN11:GRB2:GAB1:PIK3R1 = complex of GRB2:GAB1:PIK3R1, Activated FGFR2:p-FRS2:p-PTPN11
  Activated FGFR2:p-FRS2:p-PTPN11 = complex of Activated FGFR2:p-FRS2, p-Y542,Y580-PTPN11
  Activated FGFR3:p-FRS2:p-PTPN11:GRB2:GAB1:PI3K = complex of PIK3CA, Activated FGFR3:p-FRS2:p-PTPN11:GRB2:GAB1:PIK3R1
  Activated FGFR3:p-FRS2:p-PTPN11:GRB2:GAB1:PIK3R1 = complex of Activated FGFR3:p-FRS2:p-PTPN11, GRB2:GAB1:PIK3R1
  Activated FGFR3:p-FRS2:p-PTPN11 = complex of Activated FGFR3:p-FRS2, p-Y542,Y580-PTPN11
  HGF:p-4Y-MET:p-5Y-GAB1, HGF:p-4Y-MET:GRB2-1:p-5Y-GAB1:PI3K = complex of HGF:p-4Y-MET:p-5Y-GAB1, HGF:p-4Y-MET:GRB2-1:p-5Y-GAB1, PIK3CA:PIK3R1
  HGF:p-4Y-MET:p-5Y-GAB1, HGF:p-4Y-MET:GRB2-1:p-5Y-GAB1 = any of HGF:p-4Y-MET dimer:GRB2-1:p-5Y-GAB1, HGF:p-4Y-MET dimer:p-5Y-GAB1
  HGF:p-4Y-MET dimer:GRB2-1:p-5Y-GAB1 = complex of GRB2-1, HGF:p-4Y-MET dimer, p-5Y-GAB1
  HGF:p-4Y-MET dimer = complex of 2 HGF dimer:p-4Y-MET
  HGF dimer:p-4Y-MET = complex of p-4Y-MET {O4'-phospho-L-tyrosine at 1234, O4'-phospho-L-tyrosine at 1235, O4'-phospho-L-tyrosine at 1349, O4'-phospho-L-tyrosine at 1356}, HGF dimer
  HGF dimer = complex of HGF(495-728), HGF(32-494)
  HGF:p-4Y-MET dimer:p-5Y-GAB1 = complex of HGF:p-4Y-MET dimer, p-5Y-GAB1
  ESRs:STRN:ESTG:MyrG-pY419 SRC:PI3K alpha = complex of ESRs:STRN:ESTG:MyrG-pY419-SRC, PI3K alpha
  ESRs:STRN:ESTG:MyrG-pY419-SRC = complex of MyrG-p-Y419-SRC, ESRs:STRN:ESTG
  MyrG-p-Y419-SRC: with N-myristoylglycine at 2, O4'-phospho-L-tyrosine at 419
  ESRs:STRN:ESTG = complex of 2 ESRs, 2 ESTG, 2 STRN
  ESRs = any of ESR1, ESR2, ER36 (ESR1)
  ESTG = estrogen
  RAC1:GTP,RAC2:GTP,RHOG:GTP:PI3K alpha = complex of PI3K alpha, RAC1:GTP,RAC2:GTP,RHOG:GTP
  RAC1:GTP,RAC2:GTP,RHOG:GTP = any of RAC1:GTP, RAC2:GTP, RHOG:GTP
  RAC1:GTP = complex of GTP, RAC1
  RAC2:GTP = complex of Rac2, GTP
  RHOG:GTP = complex of GTP, RHOG
  Active FLT3:GRB2:p-Y GAB2:PI3K = complex of Active FLT3:GRB2:p-Y-GAB2:PIK3R1, PIK3CA
  Active FLT3:GRB2:p-Y-GAB2:PIK3R1 = complex of PIK3R1, Active FLT3:GRB2:p-Y-GAB2
  Active FLT3:GRB2:p-Y-GAB2 = complex of p-Y-GAB2, Active FLT3: GRB2
  p-Y-GAB2: with O4'-phospho-L-tyrosine
  Active FLT3: GRB2 = complex of GRB2-1, Active FLT3
  Active FLT3 = complex of 2 Autophosphorylated FLT3, FLT3LG dimer
  Autophosphorylated FLT3: with O4'-phospho-L-tyrosine at 589, O4'-phospho-L-tyrosine at 591, O4'-phospho-L-tyrosine at 599, O4'-phospho-L-tyrosine at 768, O4'-phospho-L-tyrosine at 955, O4'-phospho-L-tyrosine at 969
  FLT3LG dimer = complex of 2 FLT3LG
  BDNF,NTF4:p-5Y-NTRK2:GRB2:GAB1:PIK3CA:PIK3R1 = complex of GRB2:GAB1, BDNF,NTF4:p-5Y-NTRK2, PIK3CA:PIK3R1
  BDNF,NTF4:p-5Y-NTRK2 = any of BDNF:p-5Y-NTRK2 homodimer, NT-4:p-5Y-TRKB homodimer
  BDNF:p-5Y-NTRK2 homodimer = complex of p-5Y-NTRK2, BDNF:p-5Y-TRKB
  p-5Y-NTRK2: with O4'-phospho-L-tyrosine at 516, O4'-phospho-L-tyrosine at 702, O4'-phospho-L-tyrosine at 706, O4'-phospho-L-tyrosine at 707, O4'-phospho-L-tyrosine at 817
  BDNF:p-5Y-TRKB = complex of p-5Y-NTRK2, BDNF homodimer
  BDNF homodimer = complex of 2 BDNF
  NT-4:p-5Y-TRKB homodimer = complex of NT-4:p-5Y-TRKB, p-5Y-NTRK2
  NT-4:p-5Y-TRKB = complex of NTF4 homodimer, p-5Y-NTRK2
  NTF4 homodimer = complex of 2 NTF4
  NTF3:p-5Y-NTRK3 homodimer:PI3K = complex of NTF3:p-5Y-NTRK3 homodimer, PIK3CA:PIK3R1
  NTF3:p-5Y-NTRK3 homodimer = complex of NTF3 homodimer, 2 p-5Y-NTRK3
  NTF3 homodimer = complex of 2 NTF3
  p-5Y-NTRK3: with O4'-phospho-L-tyrosine at 516, O4'-phospho-L-tyrosine at 705, O4'-phospho-L-tyrosine at 709, O4'-phospho-L-tyrosine at 710, O4'-phospho-L-tyrosine at 834
  PI3K Inhibitors:PI3K = complex of PI3K/mutant PI3K inhibitors, PI3K mutants,Activator:PI3K
References, PMID: 21317208, 18829560, 16647110, 15834429, 22188813, 21976531, 19411071, 21368164, 20713702, 8657148, 22588880, 18606717, 18754654, 21668414, 20522708, 22802530, 19644473

Members (86): AREG, BDNF, BTC, CD19, CD28, CD80, CD86, EGF, EGFR, EPGN, ERBB2, ERBB3, ERBB4, EREG, ESR1, ESR2, FGF1, FGF10, FGF16, FGF17, FGF18, FGF19, FGF2, FGF20, FGF22, FGF23, FGF3, FGF4, FGF5, FGF6, FGF7, FGF8, FGF9, FGFR1, FGFR2, FGFR3, FGFR4, FLT3, FLT3LG, FRS2, FYN, GAB1, GAB2, GRB2, HBEGF, HGF, ICOS, IRS1, IRS2, KIT, KITLG, KL, KLB, LCK, MET, NRG1, NRG2, NRG3, NRG4, NTF3, NTF4, NTRK2, NTRK3, PDGFA, PDGFB, PDGFRA, PDGFRB, PIK3AP1, PIK3CA, PIK3CB, PIK3CD, PIK3CG, PIK3R1, PIK3R2, PIK3R3, PIK3R5, PIK3R6, PTPN11, RAC1, RAC2, RHOG, SRC, STRN, TGFA, TRAT1, VAV1